Main physiological functions of O-GlcNAc in the central nervous system
Brain O-GlcNAcylation: Bridging physiological functions, disease mechanisms, and therapeutic applications. Liping Chen, et al. Mol Psychiatry. 2025 Mar 3;30(6). PMC12092303, F1

The nutrient flux through the hexosamine biosynthetic pathway (HBP) generates UDP-GlcNAc, which undergoes dynamic cycling onto proteins as O-GlcNAcylation by OGT and OGA. O-GlcNAc modification in neural stem cells (NSCs), neural progenitor cells, neurons and glia regulate diverse neurodevelopmental and physiological functions, including neural development, synaptic function, learning and memory, metabolism, stress response, rhythm, and immune response

Text mining of the figure suggests these Homo sapiens genes: SOX2, STAT3, GLI2, OGT, BMAL1, OGA
